Regulon: nimR regulon
Organism: Escherichia coli K-12 MG1655
Source: CoryneRegNet 7
Regulator gene: b1790, DNA-binding transcriptional repressor NimR

Repressed targets (2):
- nimT (b1791), 2-nitroimidazole exporter: experimental (RegulonDB)
- nimR (b1790), DNA-binding transcriptional repressor NimR: experimental (RegulonDB)
